MNXR129759: diamine oxidase

Reaction: 3-Oxapentane 1,5-diamine (MNXM166228) + O2 (MNXM735438) + H2O (WATER) = 5-Amino-3-oxapentanal (MNXM166529) + NH4(+) (MNXM729302) + H2O2 (MNXM732620)
Not balanced or not checked.
EC numbers: 1.4.3.22 (diamine oxidase)

The same reaction in each source database:
- SABIO-RK 10484: H2O + O2 + 3-Oxapentane 1,5-diamine = NH3 + H2O2 + 5-Amino-3-oxapentanal
